# ESRRA (estrogen related receptor alpha)

Organism: Homo sapiens
Source: TRRUST v2
Content: regulatory links found by sentence-based text mining and checked by hand

Activated targets (2):
- NRIP1 (nuclear receptor interacting protein 1): PMID 16923809
- CYP19A1 (cytochrome P450 family 19 subfamily A member 1): PMID 15955695, 20351196, 23340254, 11973645

Repressed targets (4):
- NR2F1 (nuclear receptor subfamily 2 group F member 1): PMID 15955695
- NR2F6 (nuclear receptor subfamily 2 group F member 6): PMID 15955695
- SNAI1 (snail family transcriptional repressor 1): PMID 15955695
- SNAI2 (snail family transcriptional repressor 2): PMID 15955695

Targets, direction not stated (3):
- AHR (aryl hydrocarbon receptor): PMID 10620335
- DAP3 (death associated protein 3): PMID 19536094
- PNRC1 (proline rich nuclear receptor coactivator 1): PMID 10894149
